MNXR199269: ultra-long-chain-di-unsaturated-(3R)-3-hydroxyacyl-[acyl-carrier protein]:NADP+ oxidoreductase

Reaction: Ultra-long-chain di-unsaturated 3-oxo-fatty acyl-[acyl-carrier protein] (MNXM1562569) + H(+) (MNXM1) + NADPH (MNXM738702) = Ultra-long-chain di-unsaturated (3R)-3-hydroxyacyl-[acyl-carrier protein] (MNXM1562570) + NADP(+) (MNXM5)
Mass and charge balanced.
EC numbers: 1.1.1.-

The same reaction in each source database:
- KEGG R13271 (ultra-long-chain-di-unsaturated-(3R)-3-hydroxyacyl-[acyl-carrier protein]:NADP+ oxidoreductase): Ultra-long-chain di-unsaturated (3R)-3-hydroxyacyl-[acyl-carrier protein] + NADP+ <=> Ultra-long-chain di-unsaturated 3-oxo-fatty acyl-[acyl-carrier protein] + NADPH + H+
